# TRBV14
Organism: Homo sapiens
Identifier: A0A5B0
Protein name: T cell receptor beta variable 14

Regulation collected from pathway and interaction resources:
FOXP3 (Forkhead box protein P3) regulates transcription of TRBV14 [HTRIdb; PMID 20554955]

Intercellular roles and location: plasma membrane, receptor